Curated chemical-gene interactions, Comparative Toxicogenomics Database
Organism: Homo sapiens

The compound results in decreased expression of:
- BCL2, BCL2L1, CDC25A, CDC25B, CDC25C (PMID 16077967)

The compound results in increased activity of protein:
- CASP3, CASP8 (PMID 16096431)

The compound results in increased expression of:
- BAX (PMID 16077967)

The compound results in decreased expression of protein:
- XIAP (PMID 16096431)

Compound: 2-(2-hydroxyethylsulfanyl)-3-methyl-1,4-naphthoquinone (MeSH C446520)
